Starch and sucrose metabolism in Homo sapiens
Subsystem of Recon 2, a genome-scale metabolic model of Homo sapiens, version 2.04. It holds 33 reactions and 28 genes.

reaction | equation | compartment | EC | gene rule | PMID
AMY1e: alpha-amylase, extracellular (strch1 -> strch2) | 8 Water + starch, structure 1 (1,6-{7[1,4-Glc], 4[1,4-Glc]}) => 8 D-glucose + starch, structure 2 (1,6-{2[1,4-Glc], [1,4-Glc]}) | extracellular space | 3.2.1.1 | (SLC3A2) or (AMY2B) or (AMY1C) or (AMY1A) or (AMY1B) or (SLC3A1 and SLC7A9) or (AMY1A) or (AMY2A) | -
RE0915E: RE0915 | Water + Maltotetraose <=> D-glucose + maltotriose | extracellular space | 3.2.1.1 | (AMY2B) or (LYZL1) or (AMY1A) or (AMY1B) or (AMY1C) or (AMY2A) or (AMY1A) or (AMY1B) or (AMY1C) or (AMY2A) | 385176, 8528071, 890964
RE0926E: RE0926 | Water + maltopentaose <=> D-glucose + Maltotetraose | extracellular space | 3.2.1.1 | (AMY1A) or (AMY1B) or (AMY1C) or (AMY2A) or (AMY1A) or (AMY1B) or (AMY1C) or (AMY2A) or (AMY2B) or (LYZL1) | 385176, 8528071, 890964
RE0935E: RE0935 | Water + Maltohexaose <=> D-glucose + maltopentaose | extracellular space | 3.2.1.1 | (AMY1A) or (AMY1B) or (AMY1C) or (AMY2A) or (AMY1A) or (AMY1B) or (AMY1C) or (AMY2A) or (AMY2B) or (LYZL1) | 385176, 8528071, 890964
RE0944E: RE0944 | Water + maltoheptaose <=> D-glucose + Maltohexaose | extracellular space | 3.2.1.1 | (AMY1A) or (AMY1B) or (AMY1C) or (AMY2A) or (AMY1A) or (AMY1B) or (AMY1C) or (AMY2A) or (AMY2B) or (LYZL1) | 385176, 8528071, 890964
RE0958E: RE0958 | Water + maltodecaose <=> D-glucose + maltononaose | extracellular space | 3.2.1.1 | (AMY1A) or (AMY1B) or (AMY1C) or (AMY2A) or (AMY1A) or (AMY1B) or (AMY1C) or (AMY2A) or (AMY2B) or (LYZL1) | 8528071, 890964
MLTG1e: Maltodextrin glucosidase (maltotriose), extracellular | Water + maltotriose => D-glucose + Maltose | extracellular space | 3.2.1.20 | MGAM | 3143729
MALTe: alpha-glucosidase, extracellular | Water + Maltose => 2 D-glucose | extracellular space | 3.2.1.20 | MGAM | 3143729
O16G2e: oligo-1,6-glucosidase (strch2 ->strch3), extracellular | Water + starch, structure 2 (1,6-{2[1,4-Glc], [1,4-Glc]}) => D-glucose + Maltose | extracellular space | 3.2.1.10 | SI | -
AMY2e: alpha-amylase, extracellular (glygn2 -> glygn4) | 8 Water + glycogen, structure 2 (glycogenin-1,6-{7[1,4-Glc], 4[1,4-Glc]}) => 8 D-glucose + glycogen, structure 4 (glycogenin-1,6-{2[1,4-Glc], [1,4-Glc]}) | extracellular space | 3.2.1.1 | (SLC3A2) or (AMY2B) or (AMY1C) or (AMY1A) or (AMY1B) or (SLC3A1 and SLC7A9) or (AMY1A) or (AMY2A) | -
O16G1e: oligo-1,6-glucosidase (glygn4 -> glygn5), extracellular | Water + glycogen, structure 4 (glycogenin-1,6-{2[1,4-Glc], [1,4-Glc]}) => D-glucose + glycogen, structure 5 (glycogenin-2[1,4-Glc]) | extracellular space | 3.2.1.10 | SI | -
GAMYe: glucoamylase, extracellular (glygn5 -> malt) | Water + glycogen, structure 5 (glycogenin-2[1,4-Glc]) => Maltose + Tyr-194 of apo-glycogenin protein (primer for glycogen synthesis) | extracellular space | 3.2.1.3 | MGAM | 3143729
MLTG1ly: Maltodextrin glucosidase (maltotriose), lysosome | Water + maltotriose => D-glucose + Maltose | lysosome | 3.2.1.20 | GAA | 3049072
MALTly: alpha-glucosidase, lysosomal | Water + Maltose => 2 D-glucose | lysosome | 3.2.1.20 | GAA | 3049072
TREH: alpha,alpha-trehalase | Water + Trehalose => 2 D-glucose | cytosol | 3.2.1.28 | (PGGHG) or (TREH) | -
TREHe: alpha,alpha-trehalase | Water + Trehalose => 2 D-glucose | extracellular space | 3.2.1.28 | TREH | 12065209, 9427547
UDPGD: UDPglucose 6-dehydrogenase | Water + 2 Nicotinamide adenine dinucleotide + UDPglucose => 3 proton + 2 Nicotinamide adenine dinucleotide - reduced + UDP-D-glucuronate | cytosol | 1.1.1.22 | UGDH | 9296457, 9737970
UDPGP: UDPglucose pyrophosphohydrolase | Water + UDPglucose => 2 proton + D-Glucose 1-phosphate + UMP | cytosol | 3.6.1.9 | (ENPP1) or (ENPP3) or (ENPP2) | -
r0093: UDPglucose pyrophosphohydrolase Pyrimidine metabolism / Starch and sucrose metabolism EC:3.6.1.45 | Water + UDPglucose => 2 proton + UMP + D-Glucose 1-phosphate | extracellular space | 3.6.1.45 | ENPP3 or ENPP1 | 11579996, 11946484, 12429023, 12846830, 1315502, 2822037, 2848456, 3001038, 4403504, 7532398, 7860751, 8001561
RE0944C: RE0944 | Water + maltoheptaose <=> D-Fructose + Maltohexaose | cytosol | 3.2.1.1 | - | 385176, 8528071, 890964
RE0915C: RE0915 | Water + Maltotetraose <=> D-Fructose + maltotriose | cytosol | 3.2.1.1 | - | 385176, 8528071, 890964
RE0926C: RE0926 | Water + maltopentaose <=> D-Fructose + Maltotetraose | cytosol | 3.2.1.1 | - | 385176, 8528071, 890964
RE0935C: RE0935 | Water + Maltohexaose <=> D-Fructose + maltopentaose | cytosol | 3.2.1.1 | - | 385176, 8528071, 890964
RE0958C: RE0958 | Water + maltodecaose <=> D-Fructose + maltononaose | cytosol | 3.2.1.1 | - | 8528071, 890964
MLTG1: Maltodextrin glucosidase (maltotriose) | Water + maltotriose => D-glucose + Maltose | cytosol | 3.2.1.20 | GANC | 12370436
MALT: alpha-glucosidase | Water + Maltose => 2 D-glucose | cytosol | 3.2.1.20 | (MGAM) or (GAA) or (GANC) | 12370436, 7018580
GGNG: glycogenin self-glucosylation | 8 UDPglucose + Tyr-194 of apo-glycogenin protein (primer for glycogen synthesis) => 8 proton + 8 UDP + primed glycogenin (glycogenin-8[1,4-Glc]) | cytosol | - | (GYG2) and (GYS2) or (GYS2) and (GYG1) or (GYS1) and (GYG1) or (GYG2) and (GYS1) | 15238248, 8602861, 9857012
GLGNS1: glycogen synthase (ggn -> glygn1) | 3 UDPglucose + primed glycogenin (glycogenin-8[1,4-Glc]) => 3 proton + 3 UDP + glycogen, structure 1 (glycogenin-11[1,4-Glc]) | cytosol | 2.4.1.11 | (GYG2) and (GYS1) or (GYS2) and (GYG1) or (GYS1) and (GYG1) or (GYG2) and (GYS2) | 15238248
GLBRAN: 1,4-alpha-glucan branching enzyme (glygn1 -> glygn2) | glycogen, structure 1 (glycogenin-11[1,4-Glc]) => glycogen, structure 2 (glycogenin-1,6-{7[1,4-Glc], 4[1,4-Glc]}) | cytosol | 2.4.1.18 | GBE1 | 8463281
GLPASE1: glycogen phosphorylase (glygn2 -> dxtrn) | 3 hydrogenphosphate + glycogen, structure 2 (glycogenin-1,6-{7[1,4-Glc], 4[1,4-Glc]}) => 3 D-Glucose 1-phosphate + phosphorylase-limit dextrin (glycogenin-1,6{4[1,4-Glc], 4[1,4-Glc]}) | cytosol | 2.4.1.1 | (PYGB) or (PYGM) or (PYGL) | 3346228
GLDBRAN: glycogen debranching enzyme | Water + phosphorylase-limit dextrin (glycogenin-1,6{4[1,4-Glc], 4[1,4-Glc]}) => D-glucose + glycogen, structure 3 (glycogenin-7[1,4-Glc]) | cytosol | 3.2.1.33 | (AGL) or (AGL) or (AGL) or (AGL) or (AGL) or (AGL) | 1374391
GLPASE2: glycogen phosphorylase (amyls -> glc-D) | 7 Water + glycogen, structure 3 (glycogenin-7[1,4-Glc]) => 7 D-glucose + Tyr-194 of apo-glycogenin protein (primer for glycogen synthesis) | cytosol | 2.4.1.1 | (PYGB) or (PYGL) or (PYGM) | 3346228
r1393: EC:2.4.1.1 | 7 hydrogenphosphate + glycogen, structure 3 (glycogenin-7[1,4-Glc]) => 7 D-Glucose 1-phosphate + primed glycogenin (glycogenin-8[1,4-Glc]) | cytosol | 2.4.1.1 | PYGL | 12133002, 4475632, 5810070 Closed in the default model.